Curated chemical-gene interactions, Comparative Toxicogenomics Database
Organism: organism not stated

The compound results in decreased activity of protein:
- PPARG (PMID 36200916)

Interactions in context:
- the compound binds to and results in decreased activity of PPARG protein (PMID 16091293, 19321784)
- the compound binds to and results in increased activity of PPARG protein (PMID 21067863)

Compound: T 0070907 (MeSH C458508)
